Organism: Homo sapiens
Source: OmniPath curated transcription factor targets

Targets, with the resources that list them (9):
- BMP4 (bone morphogenetic protein 4): KEGG
- PLB1 (phospholipase B1): KEGG
- NOTCH1 (notch receptor 1): KEGG
- SERPINC1 (serpin family C member 1): CollecTRI, DoRothEA, TRRUST; PMID 8910619
- POR (cytochrome p450 oxidoreductase): CollecTRI, DoRothEA, HTRI, HTRIdb; PMID 21393444
- WNT4 (Wnt family member 4): KEGG
- PLN (phospholamban): KEGG
- CGA (glycoprotein hormones, alpha polypeptide): CollecTRI, DoRothEA, DoRothEA-A, ExTRI, GEREDB, HTRI, HTRIdb, NTNU.Curated, TRRUST; PMID 20352046, 9709914
- EGFR (epidermal growth factor receptor): CollecTRI, DoRothEA, ExTRI, ORegAnno, PAZAR; PMID 1584225, 8393457

Transcription factor: THRA (thyroid hormone receptor alpha)
